RHEA:83775: 3',5'-diiodo-L-thyronine + iodide + A + H(+) = 3,3',5'-triiodo-L-thyronine + AH2

Left side:
- 3',5'-diiodo-L-thyronine: CHEBI:195762; formula C15H13I2NO4, charge 0; SMILES [NH3+][C@@H](Cc1ccc(Oc2cc(I)c(O)c(I)c2)cc1)C(=O)[O-]
- iodide: CHEBI:16382; formula I, charge -1; SMILES [I-]
- A [hydrogen acceptor]: CHEBI:13193; formula R, charge 0; SMILES *
- H(+) [hydron]: CHEBI:15378; formula H, charge 1; SMILES [H+]
Right side:
- 3,3',5'-triiodo-L-thyronine [3,3',5'-triiodo-L-thyronine zwitterion]: CHEBI:57261; formula C15H12I3NO4, charge 0; SMILES [NH3+][C@@H](Cc1ccc(Oc2cc(I)c(O)c(I)c2)c(I)c1)C(=O)[O-]
- AH2 [hydrogen donor]: CHEBI:17499; formula H2R, charge 0; SMILES [H]*[H]
Reaction SMILES (left to right): [NH3+][C@@H](CC1=CC=C(OC2=CC(I)=C(O)C(I)=C2)C=C1)C(=O)[O-].[I-].*.[H+]>>[NH3+][C@@H](CC1=CC(I)=C(OC2=CC(I)=C(O)C(I)=C2)C=C1)C(=O)[O-].[H]*[H]
Status: approved, chemically balanced.

Enzymes curated in Swiss-Prot (10 proteins, 10 organisms):
- Homo sapiens (Human): DIO3, Thyroxine 5-deiodinase (P55073; physiological direction right-to-left; experimental; PMID:18821722)
- Aquarana catesbeiana (American bullfrog) (Rana catesbeiana): dio3, Thyroxine 5-deiodinase (P49898; physiological direction right-to-left; by similarity)
- Bos taurus (Bovine): DIO3, Thyroxine 5-deiodinase (Q5I3B1; physiological direction right-to-left; by similarity)
- Gallus gallus (Chicken): DIO3, Thyroxine 5-deiodinase (O42412; physiological direction right-to-left; by similarity)
- Mus musculus (Mouse): Dio3, Thyroxine 5-deiodinase (Q91ZI8; physiological direction right-to-left; by similarity)
- Ovis aries (Sheep): DIO3, Thyroxine 5-deiodinase (Q6DN07; physiological direction right-to-left; by similarity)
- Rattus norvegicus (Rat): Dio3, Thyroxine 5-deiodinase (P49897; physiological direction right-to-left; by similarity)
- Sparus aurata (Gilthead sea bream): dio3, Thyroxine 5-deiodinase (A7YD35; physiological direction right-to-left; by similarity)
- Sus scrofa (Pig): DIO3, Thyroxine 5-deiodinase (Q6QN11; physiological direction right-to-left; by similarity)
- Xenopus laevis (African clawed frog): dio3, Thyroxine 5-deiodinase (P49899; physiological direction right-to-left; by similarity)

Literature: PMID:18821722
